Pathway figure: Metabolic signaling pathways modulated by PTP1B
Paper: Virtual and in Vitro Screening Employing a Repurposing Approach Reveal 13‐cis‐Retinoic Acid is a PTP1B Inhibitor. Reyna Del Carmen Navarrete‐Mondragón, et al. ChemMedChem. 2024 Oct 08;19(23). PMC11617665, F1
Text mining of the figure suggests these Homo sapiens genes: PDK1, PTEN, JAK2, IRS1, STAT3

Caption: Metabolic signaling pathways modulated by PTP1B. PTP1B acts as a negative regulator of insulin and leptin signaling pathways. In the insulin pathway, PTP1B dephosphorylates tyrosine residues in IR, IRS‐1 and IRS‐2, supporting glucose homeostasis by modulating GLUT4 transit. In the leptin signaling pathway, PTP1B dephosphorylates LepRb and JAK2, inactivating STAT3 and thus controlling the expression of genes (POMC and SOCS3) involved in energy balance. Abbreviature: ADP: adenosine diphosphate. ATP: adenosine triphosphate. Akt: Ak strain transforming. AS160: Akt substrate of 160 kDa. ER: endoplasmic reticulum. GLUT4: glucose transporter type 4. GSV: glucose storage vesicles. IR: insulin receptor. IRK: tyrosine kinase domain of the insulin receptor. IRS‐1/2: insulin receptor substrate 1/2 . JAK2: Janus kinase 2. LepRb: short isoform of the leptin receptor. mTORC2: mammalian/mechanistic target of rapamycin (mTOR) complex 2. PDK1: phosphatidylinositol‐dependent kinase 1. PH: pleckstrin homology domain. PI3 K: Phosphoinositide 3‐kinases. PIP2: Phosphatidylinositol 4,5‐bisphosphate. PIP3: phosphatidylinositol 3,4,5 trisphosphate. POMC: proopiomelanocortin. PTEN: phosphatase and tensin homolog. PTP1B: protein tyrosine phosphatase 1B. pY: phosphotyrosine. Ras: rat sarcoma virus. SOCS3: suppressor of cytokine signaling 3. STAT3: signal transducer and activator of transcription 3
